Organism: Streptomyces rimosus subsp. rimosus (strain ATCC 10970 / DSM 40260 / JCM 4667 / NRRL 2234)

Member: 5a,11a-dehydrotetracycline/5a,11a-dehydrooxytetracycline reductase, gene oxyR, UniProt L8EYU3, EC 1.3.98.4
  tetracycline + oxidized coenzyme F420-(gamma-L-Glu)(n) + H(+) = 5a,11a-dehydrotetracycline + reduced coenzyme F420-(gamma-L-Glu)(n) [RHEA:50384] PMID:23621493
  oxytetracycline + oxidized coenzyme F420-(gamma-L-Glu)(n) + H(+) = 5a,11a-dehydrooxytetracycline + reduced coenzyme F420-(gamma-L-Glu)(n) [RHEA:50392] PMID:23621493
  Evidence for the pathway: curator inference (PMID:23621493)
Member: 12-dehydrotetracycline 5-monooxygenase/anhydrotetracycline 6-monooxygenase, gene oxyS, UniProt L8EUQ6, EC 1.14.13.234, 1.14.13.38
  5a,11a-dehydrotetracycline + NADPH + O2 + H(+) = 5a,11a-dehydrooxytetracycline + NADP(+) + H2O [RHEA:50388] PMID:23621493
  anhydrotetracycline + NADPH + O2 + H(+) = 5a,11a-dehydrotetracycline + NADP(+) + H2O [RHEA:11976] PMID:23621493
  Cofactors: FAD
  Evidence for the pathway: curator inference (PMID:23621493)

Pathway: oxytetracycline biosynthesis (antibiotic biosynthesis) in Streptomyces rimosus subsp. rimosus (strain ATCC 10970 / DSM 40260 / JCM 4667 / NRRL 2234).
